# C2a,C3b,C4b Convertase

Organism: Homo sapiens

## Subunits
Complement C2 (C2, UniProt P06681), EC 3.4.21.43. Component C2 which is part of the classical pathway of the complement system is cleaved by activated factor C1 into two fragments: C2b and C2a. C2a, a serine protease, then combines with complement factor C4b to generate the C3 or C5 convertase.
Complement C3 (C3, UniProt P01024). C3 plays a central role in the activation of the complement system. Its processing by C3 convertase is the central reaction in both classical and alternative complement pathways. After activation C3b can bind covalently, via its reactive thioester, to cell surface carbohydrates or immune aggregates.
Complement C4-B (C4B, UniProt P0C0L5). Non-enzymatic component of the C3 and C5 convertases and thus essential for the propagation of the classical complement pathway. Covalently binds to immunoglobulins and immune complexes and enhances the solubilization of immune aggregates and the clearance of IC through CR1 on erythrocytes. C4A isotype is responsible for effective binding to form amide bonds with immune aggregates or protein antigens, while C4B isotype catalyzes the transacylation of the thioester carbonyl group to form ester bonds with carbohydrate antigens.

## Reactions it takes part in
Complement C3b + C3C5 convertase (2) => C2a,C3b,C4b Convertase
Complement C5b + C2a,C3b,C4b Convertase => C2a,C3b,C4b,C5b convertase
[C2a,C3b,C4b,C5b convertase:Complement component C6] + Complement component C8  => C2a,C3b,C4b Convertase + C5,C6,C7 convertase
[C2a,C3b,C4b,C5b convertase:Complement component C6] + Complement component C7 => C5,C6,C7 convertase + C2a,C3b,C4b Convertase